Pathway figure: Altered Insulin Receptor Signalling and Beta-Cell Cycle Dynamics in Type 2 Diabetes Mellitus
Paper: Altered Insulin Receptor Signalling and β-Cell Cycle Dynamics in Type 2 Diabetes Mellitus. Franco Folli, et al. PLoS One. 2011;6(11):e28050. PMC3227614, F5

Caption: . Schematic linking the growth factor pathway to defects in cell cycle progression and apoptosis in diabetic β-cells.
